Caption: Combination therapy targeting the MAPK pathway and GPNMB in BRAF mutant melanoma. BRAF mutations (*) are present in approximately 50% of melanomas, which constitutively activate the MAPK pathway. Downstream ERK activation leads to MITF phosphorylation, resulting in decreased MITF protein stability and cytoplasmic retention. Clinically approved MAPK pathway inhibitors targeting BRAF (vemurafenib, dabrafenib) or MEK (trametinib, selumetinib, cobimetinib), stabilize and increase MITF nuclear localization. Nuclear MITF transcriptionally regulates many melanosomal genes, including GPNMB, which causes an increase in melanosome biogenesis and hyperpigmentation. MITF also induces PGC-1α expression, a master regulator of mitochondrial biogenesis. Thus, MAPKi treated melanoma cells undergo a metabolic shift from anerobic glycolytic metabolism to aerobic oxidative metabolism, leading to increased oxygen consumption and ROS production. Elevated melanin associated with increased melanosome biogenesis can serve as a scavenger for excess ROS produced during a MAPKi-induced switch to oxidative phosphorylation. GPNMB is a transmembrane glycoprotein present in endosomes, late stage melanosomes and at the plasma membrane. Cell surface GPNMB is the target of the antibody-drug-conjugate, CDX-011 (Glembatumumab vedotin). The GPNMB:CDX-011 complex is internalized and traffics to lysosomes, at which point the linked cytotoxin, monomethyl auristatin E (MMAE), is liberated from the antibody by proteolytic cleavage of an amino-acid linker. MMAE is a potent inhibitor of tubulin dynamics and causes apoptotic cell death.
Paper: MAPK Pathway Inhibitors Sensitize BRAF Mutant Melanoma to an Antibody-Drug Conjugate Targeting GPNMB. April A. N. Rose, et al. Clin Cancer Res. 2016 Dec 15;22(24):6088-6098. PMC6168941, F6
Pathway figure: Combination therapy targeting the MAPK pathway and GPNMB in BRAF mutant melanoma
